Klra1 (MGI:MGI:101907)
Organism: Mus musculus
Type: Gene Ontology causal activity model

Annotated activities:
- Klra1 has signaling receptor activity [PMID 12858173]
Other statements:
- Klra1 (located in external side of plasma membrane (part of natural killer cell)) [PMID 12858173]
- Klra1 (located in external side of plasma membrane) [PMID 23610400]
- Klra1 (located in plasma membrane) [PMID 11290784]